LY2066948
organism not stated, Comparative Toxicogenomics Database, MeSH C504960

Interactions in context:
- TYR protein results in increased oxidation of LY2066948 (PMID 22290292)
